Ortholog: queuine tRNA-ribosyltransferase accessory subunit
KEGG ortholog K15407
Symbol: QTRT2, QTRTD1

Functional classification
KEGG Orthology (KO) > Brite Hierarchies > Protein families: genetic information processing > Transfer RNA biogenesis
Transfer RNA biogenesis > Eukaryotic type > tRNA modification factors > Other tRNA modification factors

Genes in model organisms
Homo sapiens (human): QTRT2
Mus musculus (house mouse): Qtrt2
Drosophila melanogaster (fruit fly): CG3434
Caenorhabditis elegans (nematode): tgt-2
Rattus norvegicus (rat): Qtrt2
Danio rerio (zebrafish): qtrt2
Oryza sativa japonica (Japanese rice): 4348087

Cross-references
COG: COG0343

References
Chen YC et al. Characterization of the human tRNA-guanine transglycosylase: confirmation of the heterodimeric subunit structure. RNA 16:958-68 (2010) doi:10.1261/rna.1997610
Boland C et al. Queuosine formation in eukaryotic tRNA occurs via a mitochondria-localized heteromeric transglycosylase. J Biol Chem 284:18218-27 (2009) doi:10.1074/jbc.M109.002477
